Mercurochrome (JAN)
KEGG drug D00861
Also called: Merbromin (INN)

Properties
  Formula: C20H8Br2HgO6. 2Na
  Exact mass: 749.8189
  Mol weight: 750.65

Efficacy
  Disinfectant (topical)

Classification
  Anatomical Therapeutic Chemical (ATC) classification > D DERMATOLOGICALS > D08 ANTISEPTICS AND DISINFECTANTS > D08A ANTISEPTICS AND DISINFECTANTS > D08AK Mercurial products > D08AK04 Merbromin
  Classification of Japanese OTC drugs > Agents for integumentary system > 54 Disinfectants (incl. special bandages)
  Risk category of Japanese OTC drugs > Second-class OTC drugs > Inorganic and organic chemicals > Mercurochrome

Comment
  Mercury compound
  ATC code: D08AK04

Cross-references
  CAS: 129-16-8
  PubChem: 7847926
  NIKKAJI: J8.593F
